Pathway: UMP biosynthesis via de novo pathway
Organism: Brucella suis biovar 1 (strain 1330)

Class: Pyrimidine metabolism

Sub-pathway: (S)-dihydroorotate from bicarbonate
Step 1 of 3: Carbamoyl phosphate synthase small chain, gene carA (BR1483), UniProt Q8FZJ8, EC 6.3.5.5
  hydrogencarbonate + L-glutamine + 2 ATP + H2O = carbamoyl phosphate + L-glutamate + 2 ADP + phosphate + 2 H(+) [RHEA:18633]
  L-glutamine + H2O = L-glutamate + NH4(+) [RHEA:15889]
  Function: Small subunit of the glutamine-dependent carbamoyl phosphate synthetase (CPSase). CPSase catalyzes the formation of carbamoyl phosphate from the ammonia moiety of glutamine, carbonate, and phosphate donated by ATP, constituting the first step of 2 biosynthetic pathways, one leading to arginine and/or urea and the other to pyrimidine nucleotides. The small subunit (glutamine amidotransferase) binds and cleaves glutamine to supply the large subunit with the substrate ammonia.
  Evidence for the pathway: by sequence model
Step 1 of 3: Carbamoyl phosphate synthase large chain, gene carB (BR1488), UniProt Q8FZJ3, EC 6.3.4.16, 6.3.5.5
  hydrogencarbonate + L-glutamine + 2 ATP + H2O = carbamoyl phosphate + L-glutamate + 2 ADP + phosphate + 2 H(+) [RHEA:18633]
  hydrogencarbonate + NH4(+) + 2 ATP = carbamoyl phosphate + 2 ADP + phosphate + 2 H(+) [RHEA:18029]
  Cofactors: Mg(2+), Mn(2+)
  Evidence for the pathway: by sequence model
Step 2 of 3: Aspartate carbamoyltransferase catalytic subunit, gene pyrB (BRA0599), UniProt P65612, EC 2.1.3.2
  carbamoyl phosphate + L-aspartate = N-carbamoyl-L-aspartate + phosphate + H(+) [RHEA:20013]
  Evidence for the pathway: by sequence model

Sub-pathway: orotate from (S)-dihydroorotate (quinone route)
Step 1 of 1: Dihydroorotate dehydrogenase (quinone), gene pyrD (BR0311), UniProt Q8G2K8, EC 1.3.5.2
  (S)-dihydroorotate + a quinone = orotate + a quinol [RHEA:30187]
  Cofactors: FMN
  Location: Cell membrane; Peripheral membrane protein
  Evidence for the pathway: by sequence model

Sub-pathway: UMP from orotate
Step 1 of 2: Orotate phosphoribosyltransferase, gene pyrE (BR0653), UniProt P65911, EC 2.4.2.10
  orotidine 5'-phosphate + diphosphate = orotate + 5-phospho-alpha-D-ribose 1-diphosphate [RHEA:10380]
  Cofactors: Mg(2+)
  Function: Catalyzes the transfer of a ribosyl phosphate group from 5-phosphoribose 1-diphosphate to orotate, leading to the formation of orotidine monophosphate (OMP).
  Evidence for the pathway: by sequence model
Step 2 of 2: Orotidine 5'-phosphate decarboxylase, gene pyrF (BR2128), UniProt Q8FXW9, EC 4.1.1.23
  orotidine 5'-phosphate + H(+) = UMP + CO2 [RHEA:11596]
  Evidence for the pathway: by sequence model
